MNXR204685: reaction in the MetaNetX namespace

Reaction: Eltrombopag [side 1] = Eltrombopag [side 2]
Mass and charge balanced. Transport between compartments.
Compounds:
- Eltrombopag (MNXM1560608; vmhM:eltr), C25H20N4O4, charge -2, SMILES CC1=C(C)C=C(N2[N-]C(C)=C(N=NC3=CC=CC(C4=CC(C(=O)O)=CC=C4)=C3[O-])C2=O)C=C1

The same reaction in each source database:
- VMH ELTRte: Eltrombopag [cytosol] => Eltrombopag [extracellular]
- VMH ELTRtepp: Eltrombopag [cytosol] => Eltrombopag [periplasm]
- VMH ELTRtex: Eltrombopag [extracellular] => Eltrombopag [periplasm]
